Pathway figure: Prostaglandin-mediated inhibition of PTH-stimulated Beta-catenin signaling in osteoblasts by bone marrow macrophages
Paper: Prostaglandin-mediated inhibition of PTH-stimulated β-catenin signaling in osteoblasts by bone marrow macrophages. Thomas L. Estus, et al. Bone. ;85:123-130. PMC4835216, F6
Text mining of the figure suggests these Homo sapiens genes: CTNNB1, MT-CO2, PTH
Text mining of the figure suggests these Mus musculus genes: Ctnnb1, mt-Co2, Pth, Saa3

Caption: PTH stimulates Rankl and Cox2/PGE2 in osteoblast (OB) lineage cells. Rankl acts on osteoclast (OC) lineage cells to commit them to become osteoclasts and to stimulate more Cox2/PGE2. The combination of Rankl and PGE2 cause cells committed to become osteoclasts to secrete Saa3. In the presence of Saa3, PTH-stimulated cAMP production is abrogated, preventing subsequent PKA activation and β-catenin signaling. When PTH is unable to initiate this negative feedback pathway, either by absence of osteoclasts or Cox2, β-catenin is phosphorylated at Ser552 and Ser675 and can stimulate gene transcription associated with osteoblastic differentiation.
